# Corticosteroid 11-beta-dehydrogenase isozyme 2 (HSD11B2, UniProt P80365)

Organism: Homo sapiens
EC: 1.1.1.-

## Function
Catalyzes the conversion of cortisol to the inactive metabolite cortisone. Modulates intracellular glucocorticoid levels, thus protecting the nonselective mineralocorticoid receptor from occupation by glucocorticoids.

## Reactions catalysed
Corticosterone + NADP => 11-Dehydrocorticosterone + NADPH
Cortisol + NADP => Cortisone + NADPH + Hydrogen Ion